Organism: Homo sapiens
Source: miRTarBase
Content: experimentally tested microRNA to target interactions; genes are those of the organism named

Repressed targets with strong evidence (1):
- GREM1 (gremlin 1, DAN family BMP antagonist): Luciferase reporter assay, qRT-PCR (site GCCAAATCCAGGTGCACCCAGCATGTCCTA); PMID 33962391

Weak evidence from HITS-CLIP, PMID 19536157 (5):
- MRPS16 (mitochondrial ribosomal protein S16)
- KANSL3 (KAT8 regulatory NSL complex subunit 3)
- DPYSL5 (dihydropyrimidinase like 5)
- CDC27 (cell division cycle 27)
- RAD18 (RAD18 E3 ubiquitin protein ligase)

Weak evidence from HITS-CLIP, PMID 23313552 (7):
- FBXL3 (F-box and leucine rich repeat protein 3)
- HIF1A (hypoxia inducible factor 1 subunit alpha)
- JARID2 (jumonji and AT-rich interaction domain containing 2)
- SEC31A (SEC31 homolog A, COPII component)
- SLC39A10 (solute carrier family 39 member 10)
- SLC6A8 (solute carrier family 6 member 8)
- ZNF749 (zinc finger protein 749)

Weak evidence from HITS-CLIP, PMID 23824327 (16):
PDE3A, AVPR1A, YIPF4, ZDHHC24, CYP1A2, ZNF556, ZNF234, DPF2, PADI2, ZNF486, ZKSCAN2, TRAPPC2, RPL27A, MYLK3, ZBTB8B, POLR3F

Weak evidence from HITS-CLIP, PMID 27418678 (2):
MAPKAPK2, OCIAD2

Weak evidence from PAR-CLIP, PMID 20371350 (6):
- CCNT1 (cyclin T1)
- E2F3 (E2F transcription factor 3)
- MTMR3 (myotubularin related protein 3)
- QSER1 (glutamine and serine rich 1)
- REPS1 (RALBP1 associated Eps domain containing 1)
- SPRTN (SprT-like N-terminal domain)

Weak evidence from PAR-CLIP, PMID 21572407 (2):
- PNISR (PNN interacting serine and arginine rich protein)
- ZBTB41 (zinc finger and BTB domain containing 41)

Weak evidence from PAR-CLIP, PMID 22012620 (5):
ANKRD49, CLPB, GMDS, PAFAH1B2, TNPO1

Weak evidence from PAR-CLIP, PMID 22100165 (1):
ZNRF2

Weak evidence from PAR-CLIP, PMID 23446348 (10):
AMD1, ARK2N, FAM182B, GOLGA7, KLHL15, MRGBP, NUP50, PARP1, UBL4A, WASL

Weak evidence from PAR-CLIP, PMID 23592263 (4):
CAMK4, DDAH1, KCTD5, ZDHHC6

Weak evidence from PAR-CLIP, PMID 26701625 (7):
- CFL1 (cofilin 1)
- EFNB1 (ephrin B1)
- KIAA0930 (KIAA0930)
- NPLOC4 (NPL4 homolog, ubiquitin recognition factor)
- PRRC2B (proline rich coiled-coil 2B)
- SHOX2 (SHOX homeobox 2)
- TRPV2 (transient receptor potential cation channel subfamily V member 2)

Weak evidence from PAR-CLIP, PMID 27292025 (4):
MPHOSPH9 RDH11 RPL41 VSTM4

microRNA: hsa-miR-3128
